# MAP2K2
Organism: Homo sapiens
Identifier: P36507
Protein name: Dual specificity mitogen-activated protein kinase kinase 2

Regulation collected from pathway and interaction resources:
RAF1 (RAF proto-oncogene serine/threonine-protein kinase) activates MAP2K2 [ACSN, Cui2007, HINT, HPRD, IntAct, KEGG, KEGG-MEDICUS, Lit-BM-17, NCI-PID, REACH, SIGNOR, SPIKE, SignaLink3, Wang, dbPTM, iPTMnet; PMID 7565670, 9069260, 11909642, 14724641, 16364241, 24746704, 32707033, 35271311, 8157000, 8393135, 9671314, 9808624, 21988832, 19058874, 10327068, 10567369, 10969079, 11136732, 11948414, 12750173, 12920017, 15342917, 15466214, 16129686, 18799465, 19219045, 19541618, 32471307, 7898932, 8223433, 8607979, 8933152, 18039929, 16189514, 16293107, 18988627, 23331499, 17116858, 18669648, 19369195]
BRAF (Serine/threonine-protein kinase B-raf) activates MAP2K2 [Cui2007, HINT, HPRD, IntAct, KEGG, KEGG-MEDICUS, Kinexus, NCI-PID, PhosphoSite, REACH, SIGNOR, SPIKE, SignaLink3, Sparser, Wang, iPTMnet, phosphoELM; PMID 24746704, 25600339, 32707033, 33961781, 8668348, 35512704, 15466476, 33226073, 15342917, 16135787, 16255777, 17563371, 19541618, 7706312, 7731720, 18039929, 23331499]
MAP2K2 (Dual specificity mitogen-activated protein kinase kinase 2) activates MAP2K2 [CancerCellMap, HINT, HPRD, HPRD-phos, Lit-BM-17, SPIKE, iPTMnet; PMID 8226933, 11909642, 15543157, 17192257, 16964243, 17322306, 18088087, 18669648, 18691976, 19651622, 20068231, 20166139]
RAC1 (Ras-related C3 botulinum toxin substrate 1) activates MAP2K2 [ACSN, Wang; PMID 11274345, 11777939, 12040186, 12738796, 14585353, 15574420, 17496910, 18000759, 18855897, 19151919, 19568798, 21614932]
ARAF (Serine/threonine-protein kinase A-Raf) activates MAP2K2 [Cui2007, HINT, HPRD, IntAct, KEGG, KEGG-MEDICUS, Lit-BM-17, SIGNOR, SPIKE, Wang; PMID 11909642, 24746704, 25852190, 32707033, 35271311, 21988832, 21779497, 18039929, 16189514]
KSR1 (Kinase suppressor of Ras 1) activates MAP2K2 [ACSN, HINT, IntAct, Lit-BM-17, NCI-PID, SPIKE, Wang; PMID 17613518, 11909642, 27086506, 32707033, 35271311, 19219045, 19541618, 17145710]
MAPK1 (Mitogen-activated protein kinase 1) activates MAP2K2 [ELM, HINT, HPRD, KEGG, Lit-BM-17, NCI-PID, NetPath, PhosphoPoint, Reactome, Wang; PMID 23047924, 23519423, 11134045, 11823456, 12788955, 21675959, 19541618]
MAPK3 (Mitogen-activated protein kinase 3) activates MAP2K2 [CancerCellMap, HINT, HPRD, InnateDB, Lit-BM-17, NCI-PID, NetPath, PhosphoPoint, Reactome, Wang; PMID 11251083, 8226933, 11134045, 8626767, 9006895, 7687743, 19541618]
ATF2 (Cyclic AMP-dependent transcription factor ATF-2) acts on MAP2K2 [ACSN; PMID 11274345, 12738796, 17439715, 18039929, 20506250, 8545107]
FOS (Protein c-Fos) acts on MAP2K2 [ACSN; PMID 11274345, 12738796, 16393692, 17439715, 18039929, 8545107]
PPP2CA (Serine/threonine-protein phosphatase 2A catalytic subunit alpha isoform) inhibits MAP2K2 [ACSN, SIGNOR, Wang; PMID 10995457, 16680151, 18039929, 18042541, 18588945, 20626350]
MAP3K8 (Mitogen-activated protein kinase kinase kinase 8) activates MAP2K2 [Cui2007, HPRD, KEGG, Macrophage, PhosphoNetworks, PhosphoPoint, PhosphoSite, SIGNOR, SPIKE, Wang, iPTMnet, phosphoELM; PMID 15175348, 15466476, 17192257, 17906627, 18187448]
MAP3K7 (Mitogen-activated protein kinase kinase kinase 7) acts on MAP2K2 [TCRcuration; PMID 13130464, 23109003, 8177321, 9851932]
MAPK11 (Mitogen-activated protein kinase 11) activates MAP2K2 [ACSN, Cui2007, Wang; PMID 11274345, 12738796, 15187187, 18039929]
MAPK12 (Mitogen-activated protein kinase 12) acts on MAP2K2 [ACSN; PMID 11274345, 12738796, 15187187, 18039929]
MAPK13 (Mitogen-activated protein kinase 13) acts on MAP2K2 [ACSN; PMID 11274345, 12738796, 15187187, 18039929]
MAPK14 (Mitogen-activated protein kinase 14) activates MAP2K2 [ACSN, Cui2007, Wang; PMID 11274345, 12738796, 15187187, 18039929]
ZHX2 (Zinc fingers and homeoboxes protein 2) acts on MAP2K2 [SPIKE, dbPTM; PMID 11909642, 17116858, 18669648, 19369195]
PDK1 ([Pyruvate dehydrogenase (acetyl-transferring)] kinase isozyme 1, mitochondrial) acts on MAP2K2 [HPRD, PhosphoSite, phosphoELM; PMID 15175348, 15466476, 17192257]
PDPK1 (3-phosphoinositide-dependent protein kinase 1) activates MAP2K2 [PhosphoSite, RLIMS-P, SIGNOR, iPTMnet, phosphoELM; PMID 15175348, 15466476, 30833419]
YWHAB (14-3-3 protein beta/alpha) activates MAP2K2 [HINT, Wang; PMID 24255178, 32707033, 35271311]
YWHAG (14-3-3 protein gamma) activates MAP2K2 [HINT, Wang; PMID 32707033, 35271311, 36931259]
YWHAH (14-3-3 protein eta) activates MAP2K2 [HINT, Wang; PMID 32707033, 35271311, 36931259]
YWHAQ (14-3-3 protein theta) activates MAP2K2 [HINT, Wang; PMID 32707033, 35271311, 36931259]
MAP2K7 (Dual specificity mitogen-activated protein kinase kinase 7) acts on MAP2K2 [TCRcuration; PMID 23109003, 7997270]
MAP3K1 (Mitogen-activated protein kinase kinase kinase 1) activates MAP2K2 [KEGG, TCRcuration, Wang; PMID 15032589, 23109003]
YWHAE (14-3-3 protein epsilon) activates MAP2K2 [HINT, Wang; PMID 32707033, 35271311]
DUSP3 (Dual specificity protein phosphatase 3) acts on MAP2K2 [HPRD, HPRD-phos; PMID 10224087]
Signalling regulators without a cited paper, each acts on MAP2K2: CHEK1, PLK1 [PhosphoSite, iPTMnet]
Signalling regulators without a cited paper, each activates MAP2K2: DCC, GAB2, GRB2, IL2, IL2RA, IL2RB, IL2RG, JAK1, JAK3, LCK, NTN1, PAK1, PIK3CA, PIK3R1, PTPN11, SFN, SHC1, SHC2, SHC3, SNRPE, SOS1, YWHAZ [Wang]; MAP3K7+TAB2+TRAF6 [KEGG-MEDICUS]; MOS [Cui2007, HuRI, Wang]
Signalling regulators without a cited paper, each inhibits MAP2K2: PPP2R1A, PPP2R2B [Wang]
AR (Androgen receptor) regulates transcription of MAP2K2 [HTRIdb; PMID 20610535]
FOXP3 (Forkhead box protein P3) regulates transcription of MAP2K2 [HTRIdb; PMID 20554955]
ZNF263 (Zinc finger protein 263) regulates transcription of MAP2K2 [PAZAR, ReMap, DoRothEA confidence B; PMID 19887448]
Small molecules without a cited paper, each acts on MAP2K2: 10288191, 11707110, 16222096, 3062316, 3081361, 42611257, 44462760 [CancerDrugsDB]
Phosphorylation at Ser26 by MAP2K2 [HPRD, KEA, PhosphoSite; PMID 17192257]
Phosphorylation at Thr59 by CHEK1 [PhosphoSite]
Phosphorylation at Ser222 by RAF1 [NCI-PID, REACH, SIGNOR, dbPTM; PMID 10327068, 10567369, 10969079, 11136732, 11948414, 12750173, 12920017, 15342917, 15466214, 16129686, 18799465, 19219045, 19541618, 32471307, 7898932, 8157000, 8223433, 8607979, 8933152, 17116858, 18669648, 19369195]; ZHX2 [NCI-PID, REACH, SIGNOR, dbPTM; PMID 10327068, 10567369, 10969079, 11136732, 11948414, 12750173, 12920017, 15342917, 15466214, 16129686, 18799465, 19219045, 19541618, 32471307, 7898932, 8157000, 8223433, 8607979, 8933152, 17116858, 18669648, 19369195]; BRAF [HPRD, KEA, NCI-PID, PhosphoSite, REACH, SIGNOR, Sparser, phosphoELM; PMID 15466476, 15342917, 16135787, 16255777, 17563371, 19541618, 7706312, 7731720, 8668348]; MAP3K8 [HPRD, KEA, PhosphoSite, SIGNOR, phosphoELM; PMID 15466476]; PLK1 [PhosphoSite]
Phosphorylation at Ser226 by RAF1 [NCI-PID, SIGNOR; PMID 10327068, 10567369, 10969079, 11136732, 11948414, 12750173, 12920017, 15342917, 15466214, 16129686, 18799465, 19219045, 19541618, 7898932, 8157000, 8223433, 8607979, 8933152]; BRAF [HPRD, KEA, NCI-PID, PhosphoSite, SIGNOR, phosphoELM; PMID 15466476, 15342917, 16135787, 17563371, 19541618, 7706312, 7731720, 8668348]; MAP3K8 [HPRD, KEA, PhosphoSite, SIGNOR, phosphoELM; PMID 15175348, 15466476, 17192257]; MAP2K2 [HPRD, KEA, PhosphoSite, phosphoELM; PMID 17192257, 18669648, 20068231]; PDK1 [HPRD, KEA, PhosphoSite, phosphoELM; PMID 15175348, 15466476, 17192257]; PDPK1 [KEA, PhosphoSite, SIGNOR, phosphoELM; PMID 15175348, 15466476]; PLK1 [PhosphoSite]
Dephosphorylation at Tyr244 by DUSP3 [HPRD; PMID 10224087]
Phosphorylation at Thr396 by MAP2K2 [HPRD, KEA, PhosphoSite, phosphoELM; PMID 16964243, 17322306, 18088087, 18669648, 18691976, 19651622, 20068231, 20166139, 17192257]
Binding partners, no direction known: ARAF [HuRI, IntAct; PMID 32296183]; COPS5 [Lit-BM-17, SPIKE; PMID 18624398, 20936779]

Intercellular roles and location: extracellular, intracellular, receptor
NetPath pathways: Advanced glycation end-products (AGE/RAGE); B cell receptor (BCR); Epidermal growth factor receptor (EGFR); Fibroblast growth factor-1 (FGF1); Follicle-stimulating hormone (FSH); Inhibitor of differentiation (ID); Interleukin-1 (IL-1); Interleukin-11 (IL-11); Interleukin-2 (IL-2); Interleukin-5 (IL-5); Interleukin-6 (IL-6); Interleukin-7 (IL-7); Interleukin-9 (IL-9); Kit Receptor; Leptin; Oncostatin-M (OSM); Prolactin; T Cell Receptor (TCR); Thymic stromal lymphopoietin (TSLP); Transforming growth factor beta (TGF-beta) receptor; Tumor necrosis factor (TNF) alpha
SignaLink pathways: Receptor tyrosine kinase; T-cell receptor